Reaction: glycine (MNXM29) + 5,10-Methylenetetrahydropteroyl hexa-L-glutamate (MNXM819763) + H2O (WATER) = L-serine (MNXM737787) + Tetrahydropteroyl hexa-L-glutamate (MNXM819762)
Mass and charge balanced.
Compounds:
- glycine (MNXM29; chebi:57305), C2H5NO2, charge 0, SMILES [NH3+]CC(=O)[O-]
- 5,10-Methylenetetrahydropteroyl hexa-L-glutamate (MNXM819763; sabiorkM:31049), C45H58N12O21, charge 0, SMILES N=C1N=C(O)C2=C(NC[C@H]3CN(C4=CC=C(C(=O)N[C@H](CCC(O)=N[C@H](CCC(O)=N[C@H](CCC(O)=N[C@H](CCC(O)=N[C@H](CCC(O)=N[C@H](CCC(=O)O)C(=O)O)C(=O)O)C(=O)O)C(=O)O)C(=O)O)C(=O)O)C=C4)CN23)N1
- H2O (WATER; mnx:WATER), H2O, charge 0, SMILES [H]O[H]
- L-serine (MNXM737787; chebi:33384), C3H7NO3, charge 0, SMILES [NH3+][C@@H](CO)C(=O)[O-]
- Tetrahydropteroyl hexa-L-glutamate (MNXM819762; sabiorkM:31048), C44H58N12O21, charge 0, SMILES N=C1N=C(O)C2=C(NC[C@H](CNC3=CC=C(C(=O)N[C@@H](CCC(O)=N[C@@H](CCC(O)=N[C@@H](CCC(O)=N[C@@H](CCC(O)=N[C@@H](CCC(O)=N[C@@H](CCC(=O)O)C(=O)O)C(=O)O)C(=O)O)C(=O)O)C(=O)O)C(=O)O)C=C3)N2)N1

The same reaction in each source database:
- SABIO-RK: L-Serine + Tetrahydropteroyl hexa-L-glutamate = H2O + Glycine + 5,10-Methylenetetrahydropteroyl hexa-L-glutamate

Names: glycine hydroxymethyltransferase
EC numbers: 2.1.2.1 (glycine hydroxymethyltransferase)
Source identifiers: SABIO-RK 15033
MetaNetX MNXR172818
